Holliday junction ATP-dependent DNA helicase ruvB (ruvB, PA0967)

Organism: Pseudomonas aeruginosa PAO1
Location: Cytoplasmic
General function: Replication, recombination and repair
Specific function: The ruvA-ruvB complex in the presence of ATP renatures cruciform structure in supercoiled DNA with palindromic sequence, indicating that it may promote strand exchange reactions in homologous recombination. RuvAB is an helicase that mediates the Holliday junction migration by localized denaturation and reannealing

Metabolites:
Adenosine triphosphate; ADP; Inorganic phosphate; Water

Gene Ontology:
Function: adenyl nucleotide binding; adenyl ribonucleotide binding; ATP binding; binding; catalytic activity; DNA binding; DNA helicase activity; four-way junction helicase activity; helicase activity; hydrolase activity; hydrolase activity, acting on acid anhydrides; hydrolase activity, acting on acid anhydrides, in phosphorus-containing anhydrides; nucleic acid binding; nucleoside binding; nucleoside-triphosphatase activity; nucleotide binding; purine nucleoside binding; pyrophosphatase activity
Process: cellular macromolecule metabolic process; DNA metabolic process; DNA recombination; DNA repair; macromolecule metabolic process; metabolic process